ZFP36: pathway-derived functional interactions
Reactome functional interaction network. Organism: Homo sapiens.

ZFP36 is acted on by [catalysis] MAPKAPK2.
ZFP36 is functionally linked, without direction, to [same complex, shared input] DCP1A, DCP2, DIS3, EXOSC1, EXOSC2, EXOSC3, EXOSC4, EXOSC5, EXOSC6, EXOSC7, EXOSC8, EXOSC9, TNPO1, XRN1, YWHAB.